Kinetic measurements of one enzymatic reaction
Vibrio cholerae: diaminobutyrate decarboxylase (EC 4.1.1.86). Source: An alternative polyamine biosynthetic pathway is widespread in bacteria and essential for biofilm formation in Vibrio cholerae (PMID 19196710).
  - forward direction; cofactor Pyridoxal phosphate; rate law Michaelis-Menten; recombinant; pH 8, 37 °C; kcat 8.3 ± 0.6 s^-1, concentration(unknown compound) 5e-08 M, kcat/Km(L-2,4-Diaminobutanoate) 4.9e+04 M^-1 s^-1, Km(L-2,4-Diaminobutanoate) 0.00017 ± 4e-05 M, concentration(Pyridoxal phosphate) 5e-05 M, concentration(L-2,4-Diaminobutanoate) 5e-05 to 0.001 M

Reaction: L-2,4-Diaminobutanoate <-> CO2 + 1,3-Diaminopropane (SABIO-RK)